superpathway of L-threonine metabolism

Organism: Escherichia coli K-12 MG1655
Source: EcoCyc 27.1

Identifier: THREOCAT-PWY
Pathway class: Threonine Degradation
Sub-pathways: L-isoleucine biosynthesis I (from threonine); L-threonine degradation I; L-threonine degradation II; L-threonine degradation III (to methylglyoxal); L-threonine degradation IV
Linked pathways: methylglyoxal -> superpathway of methylglyoxal degradation
Evidence: experimental
References: PMID 6413491

Steps:
[L-isoleucine biosynthesis I (from threonine)]
1. L-threonine => (2Z)-2-aminobut-2-enoate + H2O (RXN-15122)
   part of the overall reaction L-threonine => 2-oxobutanoate + ammonium
   enzyme: threonine deaminase, encoded by ilvA (b3772); cofactors: pyridoxal 5'-phosphate; activated by L-valine; inhibited by D-cysteine, L-cysteine, isoleucine tetrazole, L-leucine, L-isoleucine; Km L-threonine 8000 µM; evidence: experimental, PMID 4573981, 11527960. Note: Inhibition by cysteine is partially competitive with respect to threonine [PMID 7007336].
   enzyme: threonine dehydratase, encoded by tdcB (b3117); cofactors: pyridoxal 5'-phosphate; activated by AMP (allosteric); inhibited by glyoxylate, D-threonine (competitive), a 2-oxo acid, pyruvate, 2-oxobutanoate (competitive), D-serine (competitive); Km L-threonine 70000 µM, L-threonine 11000 µM; evidence: experimental, PMID 4889010, 378926, 6751404. Note: In the absence of the activator AMP, the reported Km for L-threonine rises to 90 mM [PMID 4889010]. Similarly, in another study a Km of 4.55 mM has been reported for L-threonine in the presence of AMP, and a Km of 102 mM in the absence of AMP [PMID 4865701].  Using partially purified protein, a Km for L-threonine of 4.2 mM has been reported [PMID 14285512].  The optimal pH for this enzymatic reaction is not a range, but rather a bimodal distribution, with optimal activity peaks at pH 8 and pH 9.5 [PMID 14285512].  This reaction is irreversible in the presence of the activator AMP. AMP also prevents inhibition by α-ketobutyrate [PMID 4346334].
2. (2Z)-2-aminobut-2-enoate => 2-iminobutanoate (RXN-15121; spontaneous)
   part of the overall reaction O-succinyl-L-homoserine + H2O => H+ + 2-oxobutanoate + succinate + ammonium
   enzyme: O-succinylhomoserine lyase, encoded by metB (b3939); Km O-succinyl-L-homoserine 330 µM; evidence: experimental, PMID 2405903, 14503880. Note: This γ-elimination (deamination) reaction occurs in the absence of L-cysteine. O-succinyl-L-homoserine is hydrolyzed to succinate, ammonia and 2-oxobutanoate (α-ketobutyrate) [PMID 2405903, 14503880].
3. 2-iminobutanoate + H2O => 2-oxobutanoate + ammonium (EC 3.5.99.10; RXN-15123; spontaneous)
   enzyme: 2-iminobutanoate/2-iminopropanoate deaminase, encoded by ridA (b4243); evidence: experimental, PMID 23696645
   follows step 1
4. H+ + pyruvate + 2-oxobutanoate => (S)-2-aceto-2-hydroxybutanoate + CO2 (EC 2.2.1.6; ACETOOHBUTSYN-RXN)
   enzyme: acetohydroxybutanoate synthase, encoded by ilvM (b3769) + ilvG (G8221); cofactors: FAD, thiamine diphosphate; inhibited by L-valine, L-leucine; evidence: experimental, PMID 9581571
   enzyme: acetohydroxybutanoate synthase, encoded by ilvN (b3670) + ilvB (b3671); cofactors: thiamine diphosphate, FAD, Mg2+; inhibited by L-valine, L-lysine; evidence: experimental, PMID 370104. Note: The Ki for L-valine is 0.1 mM [PMID 370104].
   enzyme: acetohydroxybutanoate synthase, encoded by ilvH (b0078) + ilvI (b0077); cofactors: thiamine diphosphate, Mg2+, FAD; inhibited by L-leucine, L-valine; Km pyruvate 7600 µM; evidence: experimental, PMID 2675968
   follows step 1
5. H+ + (S)-2-aceto-2-hydroxybutanoate + NADPH => (R)-2,3-dihydroxy-3-methylpentanoate + NADP+ (EC 1.1.1.86; ACETOOHBUTREDUCTOISOM-RXN)
   enzyme: (R)-2,3-dihydroxy-3-methylpentanoate:NADP+ oxidoreductase (isomerizing), encoded by ilvC (b3774); Km (S)-2-aceto-2-hydroxybutanoate 2 µM; evidence: experimental, PMID 4562389, 13759955, 2189496
6. (R)-2,3-dihydroxy-3-methylpentanoate => (S)-3-methyl-2-oxopentanoate + H2O (EC 4.2.1.9; DIHYDROXYMETVALDEHYDRAT-RXN)
   enzyme: 2,3-dihydroxy-3-methylvalerate hydro-lyase, encoded by ilvD (b3771); cofactors: [4Fe-4S] iron-sulfur cluster; inhibited by p-chloromercuribenzoate, NaF; evidence: experimental, PMID 13727223
7. (S)-3-methyl-2-oxopentanoate + L-glutamate <=> L-isoleucine + 2-oxoglutarate (EC 2.6.1.42; BRANCHED-CHAINAMINOTRANSFERILEU-RXN)
   enzyme: isoleucine transaminase, encoded by ilvE (b3770); cofactors: pyridoxal 5'-phosphate; Km (S)-3-methyl-2-oxopentanoate 100 µM, 2-oxoglutarate 1280 µM, L-isoleucine 520 µM; evidence: experimental, PMID 378964
[L-threonine degradation I]
8. 2-oxobutanoate + coenzyme A <=> propanoyl-CoA + formate (EC 2.3.1.54; KETOBUTFORMLY-RXN)
   enzyme: 2-oxobutanoate formate-lyase, encoded by pflB (b0903) + grcA (b2579); evidence: experimental, PMID 11444864
   enzyme: 2-oxobutanoate formate-lyase, encoded by tdcE (b3114); evidence: experimental, PMID 9484901, 9657990. Note: TdcE is shows approximately equal activity with both 2-oxobutanoate and pyruvate as substrates [PMID 9484901].
   enzyme: 2-ketobutyrate formate-lyase, encoded by pflB (b0903); evidence: experimental, PMID 9484901. Note: Utilization of 2-oxobutanoate (2-ketobutyrate) as a substrate was demonstrated in cell-free extracts using a coupled assay employing NAD+-dependent formate dehydrogenase from Xylaria digitata to determine the levels formate produced. The activity was dependent upon pyruvate formate-lyase activating enzyme and was extremely oxygen-sensitive [PMID 9484901].
   follows step 3
9. propanoyl-CoA + phosphate => propanoyl phosphate + coenzyme A (EC 2.3.1.222; PTAALT-RXN)
   enzyme: phosphate propionyltransferase, encoded by pta (b2297); evidence: experimental, PMID 9484901
10. ADP + propanoyl phosphate <=> ATP + propanoate (EC 2.7.2.7, 2.7.2.1, 2.7.2.15, 2.7.2.14; PROPKIN-RXN)
   enzyme: propionate kinase, encoded by ackA (b2296); evidence: experimental, PMID 9484901. Note: Purification of the enzyme was first described from E. coli strain 4157. The reaction rate with propionate was approximately 10% of that with acetate [PMID 13221579].
   enzyme: propionate kinase, encoded by tdcD (b3115); evidence: experimental, PMID 9484901. Note: Recombinantly overexpressed TdcD was shown to have both propionate kinase and acetate kinase activity, with propionate kinase activity being marginally higher [PMID 9484901].
[L-threonine degradation II]
11. L-threonine + NAD+ => L-2-amino-3-oxobutanoate + NADH + H+ (EC 1.1.1.103; THREODEHYD-RXN)
   part of the overall reaction L-threonine + NAD+ => aminoacetone + CO2 + NADH
   enzyme: L-threonine dehydrogenase, encoded by yiaY (b3589); Km 1-butanol 8.02 µM, ethanol 222.5 µM, L-threonine 11.29 µM; evidence: experimental, PMID 24651643
   enzyme: threonine dehydrogenase, encoded by tdh (b3616); cofactors: Fe2+, Zn2+; activated by Mn2+, Cd2+; inhibited by Ag2+, 5,5'-dithio-bis-2-nitrobenzoate, 2-mercaptoethanol, cyclohexane-1,2-dione, phenylglyoxal, 2,3-pentane-dione, Cu2+, Be2+, Hg2+, p-mercuribenzoate, diacetyl, Ni2+; Km L-threonine 6500 µM, NAD+ 270 µM; kcat L-threonine 88 /s; evidence: experimental, PMID 6780553, 22411989. Note: The enzyme was specific for NAD+ although it could also utilize several analogs of NAD+. NADP+ was inactive as a cofactor [PMID 6780553].
12. L-2-amino-3-oxobutanoate + coenzyme A <=> glycine + acetyl-CoA (EC 2.3.1.29; AKBLIG-RXN)
   enzyme: 2-amino-3-ketobutyrate CoA ligase, encoded by kbl (b3617); cofactors: pyridoxal 5'-phosphate; inhibited by diacetyl, Hg2+, Cu2+, phenylglyoxal, coenzyme A (competitive), 4-(oxoacetyl)phenoxyacetate, L-cysteine, L-dithiothreitol, aminomethylphosphonate, aminomalonate (competitive), cyclohexane-1,2-dione, Cd2+, glutathione, coenzyme A; Km acetyl-CoA 59 µM, glycine 12000 µM; kcat L-2-amino-3-oxobutanoate 83.3333 /s, acetyl-CoA 1.66667 /s; evidence: experimental, PMID 3117785, 8407827. Note: The enzymatic activity can be assayed in both directions in vitro and was shown to function in both directions in vivo [PMID 8407827].  The enzyme activity was assayed in the reverse direction as the amount of coenzyme A released by the condensation of acetyl-CoA with glycine. No activity was seen with valeryl-CoA, succinyl-CoA, or glutaryl-CoA. The enzyme was specific for glycine and no activity was seen with glycinamide, glycine methylester, 2-aminoethanol, aminomethylphosphonic acid, aminomalonate, L-alanine, L-serine, L-threonine, L-valine, or L-leucine. Varying degrees of inhibition were seen with the divalent cations Mn2+, Ni2+ Ca2+ Sr2+ Ba2+ Zn2+ Hg2+ Cu2+ and Cd2+, with the latter three showing strongest inhibition [PMID 3117785].  The enzyme was also shown to have L-threonine aldolase activity, cleaving L-threonine to acetaldehyde and glycine. Although the Km for glycine (ligase activity) was 10 mM and the Km for L-threonine (aldolase activity) was 0.9 mM, the Vmax values were 2.5 μmol of CoA released/min per mg for the ligase activity versus 0.014 μmol of acetaldehyde formed (NADH oxidized)/min per mg for the aldolase activity [PMID 8343529].
[L-threonine degradation III (to methylglyoxal)]
13. L-2-amino-3-oxobutanoate + H+ => aminoacetone + CO2 (THREOSPON-RXN; spontaneous)
   part of the overall reaction L-threonine + NAD+ => aminoacetone + CO2 + NADH
   enzyme: L-threonine dehydrogenase, encoded by yiaY (b3589); Km 1-butanol 8.02 µM, ethanol 222.5 µM, L-threonine 11.29 µM; evidence: experimental, PMID 24651643
   enzyme: threonine dehydrogenase, encoded by tdh (b3616); cofactors: Fe2+, Zn2+; activated by Mn2+, Cd2+; inhibited by Ag2+, 5,5'-dithio-bis-2-nitrobenzoate, 2-mercaptoethanol, cyclohexane-1,2-dione, phenylglyoxal, 2,3-pentane-dione, Cu2+, Be2+, Hg2+, p-mercuribenzoate, diacetyl, Ni2+; Km L-threonine 6500 µM, NAD+ 270 µM; kcat L-threonine 88 /s; evidence: experimental, PMID 6780553, 22411989. Note: The enzyme was specific for NAD+ although it could also utilize several analogs of NAD+. NADP+ was inactive as a cofactor [PMID 6780553].
   follows step 11
14. aminoacetone + H2O + oxygen => methylglyoxal + ammonium + hydrogen peroxide (EC 1.4.3.21; AMACETOXID-RXN; location: periplasmic space (sensu Gram-negative Bacteria))
   enzyme: aminoacetone oxidase, encoded by tynA (b1386); evidence: author statement, PMID 4292865. Note: An early review described aminoacetone metabolism in Bacillus subtilis and Pseudomonas species and noted that "Preliminary results suggest that a number of microorganisms other than those mentioned here are capable of metabolizing aminoacetone by way of methylglyoxal." [PMID 4292865]. However, further description is lacking [PMID 6093685].
[L-threonine degradation IV]
15. L-threonine <=> acetaldehyde + glycine (EC 4.1.2.48, 4.1.2.5; THREONINE-ALDOLASE-RXN)
   enzyme: threonine aldolase, encoded by ltaE (b0870); cofactors: pyridoxal 5'-phosphate; Km L-threonine 4000 µM; evidence: experimental, PMID 9692922, 11737206, 21119630
16. NAD+ + coenzyme A + acetaldehyde <=> H+ + NADH + acetyl-CoA (EC 1.2.1.10; ACETALD-DEHYDROG-RXN)
   enzyme: acetaldehyde dehydrogenase (acetylating), encoded by mhpF (b0351); inhibited by acetaldehyde (competitive); Km acetaldehyde 38000 µM, coenzyme A 90 µM, NAD+ 250 µM; kcat acetaldehyde 15.7 /s; evidence: computational, experimental, PMID 9098055, 23237860, 19915031, 24269999, 26384570
   enzyme: acetaldehyde dehydrogenase, encoded by adhE (b1241); activated by a thiol, 3-pyridinecarboxaldehyde adenine dinucleotide, NAD+; inhibited by AMP, ADP-D-ribose, AMP (competitive), guaiacol, benzaldehyde (competitive); Km acetaldehyde 5400 µM; evidence: experimental, PMID 6752127, 10612730, 10922373, 7033467, 17280641. Note: The data from [PMID 4301680] and [PMID 7034777] are for E. coli B using partially purified AdhE, and purified AdhE, respectively. Non-substrates included chloral, formaldehyde, benzaldehyde, and D,L-glyceraldehyde. The substrate butanal was 30-40% as active as acetaldehyde, and propanal was 60% as active [PMID 4301680].
   enzyme: acetaldehyde dehydrogenase, encoded by eutE (b2455); evidence: experimental, PMID 24269999, 26384570

Genes (27): ilvA, tdcB, metB, ridA, ilvM, ilvG, ilvN, ilvB, ilvH, ilvI, ilvC, ilvD, ilvE, pflB, grcA, tdcE, pta, ackA, tdcD, yiaY, tdh, kbl, tynA, ltaE, mhpF, adhE, eutE
